Drug: Efloxate (JAN/INN)
KEGG drug D01135

Properties
* Formula: C19H16O5
* Exact mass: 324.0998
* Mol weight: 324.33

Efficacy
* Vasodilator

Classification
* Anatomical Therapeutic Chemical (ATC) classification > C CARDIOVASCULAR SYSTEM > C01 CARDIAC THERAPY > C01D VASODILATORS USED IN CARDIAC DISEASES > C01DX Other vasodilators used in cardiac diseases > C01DX13 Efloxate

Comment
* ATC code: C01DX13

Cross-references
* CAS: 119-41-5
* PubChem: 7848198
* ChEBI: 31531
* LigandBox: D01135
* J-GLOBAL: J2.479A
